B 4146
Rattus norvegicus, Comparative Toxicogenomics Database, MeSH C050396

B 4146 results in decreased activity of protein:
- Kng1 (PMID 3069933)
